Targets of SIR4
Saccharomyces cerevisiae S288C, Saccharomyces Genome Database

Regulator gene: YDR227W, chromatin-silencing protein SIR4

Activated targets (35):
- FUS3 (YBL016W), mitogen-activated serine/threonine-protein kinase FUS3: RNA-seq, mitotic cell cycle
- RDH54 (YBR073W), DNA-dependent ATPase RDH54: RNA-seq, mitotic cell cycle
- ICS2 (YBR157C), Ics2p: RNA-seq, mitotic cell cycle
- AMN1 (YBR158W), Amn1p: RNA-seq, mitotic cell cycle
- TOS1 (YBR162C), Tos1p: RNA-seq, mitotic cell cycle
- VBA2 (YBR293W), Vba2p: RNA-seq, mitotic cell cycle
- MHF2 (YDL160C-A), Mhf2p: RNA-seq, mitotic cell cycle
- HO (YDL227C), Hop: RNA-seq, mitotic cell cycle
- YDR034C-D, gag-pol fusion protein: RNA-seq, mitotic cell cycle
- STE5 (YDR103W), Ste5p: RNA-seq, mitotic cell cycle
- YDR170W-A, gag protein: RNA-seq, mitotic cell cycle
- STE14 (YDR410C), protein-S-isoprenylcysteine carboxyl O-methyltransferase: RNA-seq, mitotic cell cycle
- MFA1 (YDR461W), mating pheromone a: RNA-seq, mitotic cell cycle
- STE2 (YFL026W), alpha-factor pheromone receptor STE2: RNA-seq, mitotic cell cycle
- SNO3 (YFL060C), putative pyridoxal 5'-phosphate synthase: RNA-seq, mitotic cell cycle
- AGA2 (YGL032C), Aga2p: RNA-seq, mitotic cell cycle
- IME4 (YGL192W), mRNA (N6-adenosine)-methyltransferase: RNA-seq, mitotic cell cycle
- YGL193C, uncharacterized protein: RNA-seq, mitotic cell cycle
- ZRT1 (YGL255W), high-affinity Zn(2+) transporter ZRT1: RNA-seq, mitotic cell cycle
- RME1 (YGR044C), Rme1p: RNA-seq, mitotic cell cycle
- GPA1 (YHR005C), guanine nucleotide-binding protein subunit alpha: RNA-seq, mitotic cell cycle
- BAR1 (YIL015W), aspartyl protease BAR1: RNA-seq, mitotic cell cycle
- AXL2 (YIL140W), Axl2p: RNA-seq, mitotic cell cycle
- STE18 (YJR086W), Ste18p: RNA-seq, mitotic cell cycle
- STE6 (YKL209C), ATP-binding cassette a-factor transporter STE6: RNA-seq, mitotic cell cycle
- NEJ1 (YLR265C), Nej1p: RNA-seq, mitotic cell cycle
- SST2 (YLR452C), GTPase-activating protein SST2: RNA-seq, mitotic cell cycle
- SUN4 (YNL066W), putative glucosidase SUN4: RNA-seq, mitotic cell cycle
- MFA2 (YNL145W), mating pheromone a: RNA-seq, mitotic cell cycle
- DDR2 (YOL052C-A), Ddr2p: RNA-seq, mitotic cell cycle
- STE4 (YOR212W), G protein subunit beta: RNA-seq, mitotic cell cycle
- HUA2 (YOR284W), Hua2p: RNA-seq, mitotic cell cycle
- CLN2 (YPL256C), cyclin CLN2: RNA-seq, mitotic cell cycle
- YPR027C, uncharacterized protein: RNA-seq, mitotic cell cycle
- AXL1 (YPR122W), Axl1p: RNA-seq, mitotic cell cycle

Repressed targets (108):
- IMD1 (YAR073W), Nonfunctional protein with homology to IMP dehydrogenase; blocked reading frame, located close to the telomere; not expressed at detectable levels; YAR073W and YAR075W comprise a continuous reading frame in most strains of S. cerevisiae; YAR073W/YAR075W together have a paralog, IMD2, that arose from a segmental duplication: RNA-seq, mitotic cell cycle
- YAR075W: RNA-seq, mitotic cell cycle
- PRX1 (YBL064C), thioredoxin peroxidase PRX1: RNA-seq, mitotic cell cycle
- BNA4 (YBL098W), kynurenine 3-monooxygenase: RNA-seq, mitotic cell cycle
- YPC1 (YBR183W), phytoceramidase: RNA-seq, mitotic cell cycle
- YBR284W, metallo-dependent hydrolase superfamily protein: RNA-seq, mitotic cell cycle
- CHA1 (YCL064C), L-serine/L-threonine ammonia-lyase CHA1: RNA-seq, mitotic cell cycle
- YCL065W: RNA-seq, mitotic cell cycle
- HMLALPHA1 (YCL066W), transcriptional co-activator mating type protein alpha: RNA-seq, mitotic cell cycle
- HMLALPHA2 (YCL067C), homeodomain mating type protein alpha2: RNA-seq, mitotic cell cycle
- YCL068C, uncharacterized protein: RNA-seq, mitotic cell cycle
- VBA3 (YCL069W), basic amino acid transporter: RNA-seq, mitotic cell cycle
- GEX1 (YCL073C), glutathione exchanger: RNA-seq, mitotic cell cycle
- YCL074W, pseudo: RNA-seq, mitotic cell cycle
- YCL075W, pseudo: RNA-seq, mitotic cell cycle
- YCL076W: RNA-seq, mitotic cell cycle
- HMRA2 (YCR096C), homeodomain mating type protein a2: RNA-seq, mitotic cell cycle
- HMRA1 (YCR097W), Hmra1p: RNA-seq, mitotic cell cycle
- YCR097W-A: RNA-seq, mitotic cell cycle
- ADH7 (YCR105W), NADP-dependent alcohol dehydrogenase: RNA-seq, mitotic cell cycle
- DLD1 (YDL174C), D-lactate dehydrogenase: RNA-seq, mitotic cell cycle
- COS7 (YDL248W), Cos7p: RNA-seq, mitotic cell cycle
- MLG1 (YDR018C), putative acyltransferase: RNA-seq, mitotic cell cycle
- YDR042C, uncharacterized protein: RNA-seq, mitotic cell cycle
- TGL2 (YDR058C), triglyceride lipase: RNA-seq, mitotic cell cycle
- COX26 (YDR119W-A), Cox26p: RNA-seq, mitotic cell cycle
- MTH1 (YDR277C), Mth1p: RNA-seq, mitotic cell cycle
- QCR7 (YDR529C), ubiquinol--cytochrome-c reductase subunit 7: RNA-seq, mitotic cell cycle
- HSP31 (YDR533C), glutathione-independent methylglyoxalase: RNA-seq, mitotic cell cycle
- CYC7 (YEL039C), cytochrome c isoform 2: RNA-seq, mitotic cell cycle
- YER053C-A, uncharacterized protein: RNA-seq, mitotic cell cycle
- GPP2 (YER062C), glycerol-1-phosphatase GPP2: RNA-seq, mitotic cell cycle
- SER3 (YER081W), phosphoglycerate dehydrogenase SER3: RNA-seq, mitotic cell cycle
- HSP12 (YFL014W), lipid-binding protein HSP12: RNA-seq, mitotic cell cycle
- THI5 (YFL058W), 4-amino-5-hydroxymethyl-2-methylpyrimidine phosphate synthase: RNA-seq, mitotic cell cycle
- COS4 (YFL062W), Cos4p: RNA-seq, mitotic cell cycle
- YFL063W: RNA-seq, mitotic cell cycle
- MET10 (YFR030W), sulfite reductase subunit alpha: RNA-seq, mitotic cell cycle
- QCR6 (YFR033C), ubiquinol--cytochrome-c reductase subunit 6: RNA-seq, mitotic cell cycle
- YFR057W, uncharacterized protein: RNA-seq, mitotic cell cycle
- EDC1 (YGL222C), Edc1p: RNA-seq, mitotic cell cycle
- YGL258W-A, uncharacterized protein: RNA-seq, mitotic cell cycle
- YPS5 (YGL259W), Yps5p: RNA-seq, mitotic cell cycle
- YGR182C: RNA-seq, mitotic cell cycle
- QCR9 (YGR183C), ubiquinol--cytochrome-c reductase subunit 9: RNA-seq, mitotic cell cycle
- MPC3 (YGR243W), mitochondrial pyruvate carrier: RNA-seq, mitotic cell cycle
- COS8 (YHL048W), Cos8p: RNA-seq, mitotic cell cycle
- QCR10 (YHR001W-A), ubiquinol--cytochrome-c reductase subunit 10: RNA-seq, mitotic cell cycle
- COX6 (YHR051W), cytochrome c oxidase subunit VI: RNA-seq, mitotic cell cycle
- ARO9 (YHR137W), aromatic-amino-acid:2-oxoglutarate transaminase: RNA-seq, mitotic cell cycle
- IMD2 (YHR216W), IMP dehydrogenase IMD2: RNA-seq, mitotic cell cycle
- YIL014C-A, uncharacterized protein: RNA-seq, mitotic cell cycle
- YJL047C-A, uncharacterized protein: RNA-seq, mitotic cell cycle
- UBX6 (YJL048C), Ubx6p: RNA-seq, mitotic cell cycle
- NCA3 (YJL116C), SUN family protein NCA3: RNA-seq, mitotic cell cycle
- DPI8 (YJL133C-A), Dpi8p: RNA-seq, mitotic cell cycle
- QCR8 (YJL166W), ubiquinol--cytochrome-c reductase subunit 8: RNA-seq, mitotic cell cycle
- MET3 (YJR010W), sulfate adenylyltransferase: RNA-seq, mitotic cell cycle
- CYC1 (YJR048W), cytochrome c isoform 1: RNA-seq, mitotic cell cycle
- BNA2 (YJR078W), dioxygenase BNA2: RNA-seq, mitotic cell cycle
- SFC1 (YJR095W), Sfc1p: RNA-seq, mitotic cell cycle
- YJR115W, uncharacterized protein: RNA-seq, mitotic cell cycle
- MET14 (YKL001C), adenylyl-sulfate kinase: RNA-seq, mitotic cell cycle
- HAP4 (YKL109W), transcription factor HAP4: RNA-seq, mitotic cell cycle
- MCR1 (YKL150W), cytochrome-b5 reductase: RNA-seq, mitotic cell cycle
- PLN1 (YKR046C), Pln1p: RNA-seq, mitotic cell cycle
- YKR075C, uncharacterized protein: RNA-seq, mitotic cell cycle
- MMP1 (YLL061W), S-methylmethionine permease MMP1: RNA-seq, mitotic cell cycle
- REX3 (YLR107W), RNA exonuclease: RNA-seq, mitotic cell cycle
- AHP1 (YLR109W), thioredoxin peroxidase AHP1: RNA-seq, mitotic cell cycle
- HMX1 (YLR205C), Hmx1p: RNA-seq, mitotic cell cycle
- BNA5 (YLR231C), kynureninase: RNA-seq, mitotic cell cycle
- ATG39 (YLR312C), Atg39p: RNA-seq, mitotic cell cycle
- YLR460C, uncharacterized protein: RNA-seq, mitotic cell cycle
- PAU4 (YLR461W), seripauperin PAU4: RNA-seq, mitotic cell cycle
- ERG6 (YML008C), sterol 24-C-methyltransferase: RNA-seq, mitotic cell cycle
- ERG13 (YML126C), hydroxymethylglutaryl-CoA synthase: RNA-seq, mitotic cell cycle
- ADI1 (YMR009W), acireductone dioxygenase (Ni2+-requiring): RNA-seq, mitotic cell cycle
- NDE1 (YMR145C), NADH-ubiquinone reductase (H(+)-translocating) NDE1: RNA-seq, mitotic cell cycle
- CMC4 (YMR194C-B), Cmc4p: RNA-seq, mitotic cell cycle
- ICY1 (YMR195W), Icy1p: RNA-seq, mitotic cell cycle
- YMR206W, uncharacterized protein: RNA-seq, mitotic cell cycle
- ERG8 (YMR220W), phosphomevalonate kinase: RNA-seq, mitotic cell cycle
- GTO3 (YMR251W), omega-class glutathione transferase: RNA-seq, mitotic cell cycle
- COX7 (YMR256C), cytochrome c oxidase subunit VII: RNA-seq, mitotic cell cycle
- COX5A (YNL052W), cytochrome c oxidase subunit Va: RNA-seq, mitotic cell cycle
- CYB5 (YNL111C), Cyb5p: RNA-seq, mitotic cell cycle
- NSG2 (YNL156C), Nsg2p: RNA-seq, mitotic cell cycle
- COS1 (YNL336W), Cos1p: RNA-seq, mitotic cell cycle
- YNL337W: RNA-seq, mitotic cell cycle
- MVD1 (YNR043W), diphosphomevalonate decarboxylase MVD1: RNA-seq, mitotic cell cycle
- YNR064C, epoxide hydrolase: RNA-seq, mitotic cell cycle
- HPF1 (YOL155C), mannoprotein: RNA-seq, mitotic cell cycle
- AAD15 (YOL165C), putative aryl-alcohol dehydrogenase: RNA-seq, mitotic cell cycle
- RSB1 (YOR049C), phospholipid-translocating ATPase RSB1: RNA-seq, mitotic cell cycle
- CYT1 (YOR065W), ubiquinol--cytochrome-c reductase catalytic subunit CYT1: RNA-seq, mitotic cell cycle
- CRC1 (YOR100C), carnitine:acyl carnitine antiporter: RNA-seq, mitotic cell cycle
- IDH2 (YOR136W), isocitrate dehydrogenase (NAD(+)) IDH2: RNA-seq, mitotic cell cycle
- SER1 (YOR184W), O-phospho-L-serine:2-oxoglutarate transaminase: RNA-seq, mitotic cell cycle
- PUT4 (YOR348C), proline permease PUT4: RNA-seq, mitotic cell cycle
- FDH1 (YOR388C), formate dehydrogenase (NAD+): RNA-seq, mitotic cell cycle
- CAR1 (YPL111W), arginase: RNA-seq, mitotic cell cycle
- IDI1 (YPL117C), isopentenyl-diphosphate delta-isomerase IDI1: RNA-seq, mitotic cell cycle
- COA2 (YPL189C-A), Coa2p: RNA-seq, mitotic cell cycle
- PDH1 (YPR002W), putative 2-methylcitrate dehydratase: RNA-seq, mitotic cell cycle
- JID1 (YPR061C), Jid1p: RNA-seq, mitotic cell cycle
- ROX1 (YPR065W), Rox1p: RNA-seq, mitotic cell cycle
- QCR2 (YPR191W), ubiquinol--cytochrome-c reductase subunit 2: RNA-seq, mitotic cell cycle
